12-deoxyphorbol-13-isobutyrate-20-acetate
Rattus norvegicus, Comparative Toxicogenomics Database, MeSH C047907

Effects on cell and tissue processes:
- 12-deoxyphorbol-13-isobutyrate-20-acetate results in increased vasoconstriction, in Coronary Vessels (PMID 8694307)
- Halothane inhibits the reaction [12-deoxyphorbol-13-isobutyrate-20-acetate results in increased vasoconstriction], in Coronary Vessels (PMID 8694307)
